Possible Homo sapiens genes, matched automatically to the figure's text: GPX4, SLC7A11, FGFR1, FGF1, FGFR2, FGF9, FGFR3, ATP6V0C, COXFA4

Caption: In the PD environment, the interaction between FGF1 secreted by oligodendrocytes and FGF9 in the SN with FGFR1, FGFR2, and FGFR3 receptors on astrocytes is weakened, which may reduce their ability to protect neurons from oxidative damage. Therefore, ferroptosis in the midbrain SN primarily occurs in astrocytes under the dysregulation of oligodendrocytes, subsequently leading to neuronal ferroptosis. The significant accumulation of ROS released by astrocytes and oligodendrocytes, the substantial buildup of iron ions in the SN, and the marked reduction of antioxidant factors NRF2/SLC7A11/GPX4 may be specific pathways leading to the substantial decrease in SN dopaminergic neurons
Paper: Oligodendrocyte-astrocyte crosstalk in Parkinson’s disease mediates neuronal ferroptosis via the FGF signaling pathway. Sen Zhang, et al. NPJ Parkinsons Dis. 2025;11(NA). PMC12102305, F9
Pathway figure: Graphical abstract shows the unique characteristics of neuron damage in the SN of PD mice due to oligodendrocyte and astrocyte crosstalk
